# NPHP4
Organism: Homo sapiens
Identifier: O75161
Protein name: Nephrocystin-4

Regulation collected from pathway and interaction resources:
- MYC (Myc proto-oncogene protein) activates NPHP4 [SPIKE; PMID 17093053]
- AR (Androgen receptor) regulates transcription of NPHP4 [HTRIdb; PMID 20610535]
- E2F1 (Transcription factor E2F1) regulates transcription of NPHP4 [HOCOMOCO, PAZAR, DoRothEA confidence C; PMID 21310950]
- E2F4 (Transcription factor E2F4) regulates transcription of NPHP4 [HTRIdb; PMID 17531812]
- SMARCA4 (SWI/SNF-related matrix-associated actin-dependent regulator of chromatin subfamily A member 4) regulates transcription of NPHP4 [PAZAR; PMID 19505939]
- Binding partners, no direction known: NPHP1 [BioGRID, HINT, HPRD, IntAct, SPIKE; PMID 12244321, 15661758, 21357692, 33961781, 16713569]; RPGR [HINT, IntAct; PMID 20664800, 33961781]; RPGRIP1 [HINT, HPRD, IntAct; PMID 16339905, 21224891]

Intercellular roles and location: intracellular, tight junction